Pathway: Neutrophil extracellular trap formation
KEGG reference pathway map04613
Class: Organismal Systems > Immune system

Neutrophils play a central role in innate immune defense. One of the mechanisms of neutrophil action is the formation of neutrophil extracellular traps (NETs), the extracellular structures composed of chromatin coated with histones, proteases and granular and cytosolic proteins that help catch and kill microorganisms. NETs are formed by a process known as "NETosis" that can be triggered by microorganisms and endogenous stimuli, such as damage-associated molecular patterns and immune complexes, and involves activation in most cases of nicotinamide adenine dinucleotide phosphate (NADPH)-oxidase, which produces reactive oxygen species (ROS). Recent study has reported that there are two different mechanisms of NETosis, including a lytic NETosis and a vital NETosis. Lytic NETosis begins with nuclear delobulation and the disassembly of the nuclear envelope and continues with loss of cellular polarization, chromatin decondensation and plasma membrane rupture. Vital NETosis can occur independently of cell death and involves the secreted expulsion of nuclear chromatin that is accompanied by the release of granule proteins through degranulation.

## Interactions and regulation
  Key: -> activation, -| inhibition, => induced expression, =| repressed expression, --- binding, -+- dissociation, ..> indirect effect, -/- lost interaction, ... state change.
  Hyaluronate -> SIGLEC9
  SIGLEC9 -| the complex of CYBB + CYBA + NCF1 + NCF2 + RAC1/RAC2 + NCF4 (indirect effect)
  the complex of CYBB + CYBA + NCF1 + NCF2 + RAC1/RAC2 + NCF4 -> Hydrogen peroxide/Superoxide
  Hydrogen peroxide/Superoxide -> ELANE (indirect effect)
  ELANE ... ELANE
  SAP -> FCGR3
  FCGR3 -> SYK
  SYK -> MAP3K7
  MAP3K7 -> MAP2K1/MAP2K2 (phosphorylation)
  MAP2K1/MAP2K2 -> ERK (phosphorylation)
  ERK -> the complex of CYBB + CYBA + NCF1 + NCF2 + RAC1/RAC2 + NCF4 (indirect effect)
  RAF1 -> MAP2K1/MAP2K2 (phosphorylation)
  TLR7/TLR8 -> the complex of CYBB + CYBA + NCF1 + NCF2 + RAC1/RAC2 + NCF4 (indirect effect)
  12-O-Tetradecanoylphorbol 13-acetate -> PRKCA/PRKCB/PRKCG (indirect effect)
  PRKCA/PRKCB/PRKCG -> ATG7
  PRKCA/PRKCB/PRKCG -> the complex of CYBB + CYBA + NCF1 + NCF2 + RAC1/RAC2 + NCF4 (indirect effect)
  IGH --- FCGR1A; FCGR2A
  FCGR2A --- SYK
  SYK -> PLCB/PLCG1/PLCG2; PIK3CA_B_D/PIK3R1_2_3
  SYK -> ERK (indirect effect)
  PLCB/PLCG1/PLCG2 -> Diacylglycerol; D-myo-Inositol 1,4,5-trisphosphate
  Diacylglycerol -> PRKCA/PRKCB/PRKCG
  D-myo-Inositol 1,4,5-trisphosphate -> Calcium cation (indirect effect)
  Calcium cation -> PADI4 (indirect effect)
  PADI4 ... PADI4
  PIK3CA_B_D/PIK3R1_2_3 -> Phosphatidylinositol-3,4,5-trisphosphate
  Phosphatidylinositol-3,4,5-trisphosphate -> AKT; NFKB1/RELA
  AKT -> MTOR (indirect effect)
  MTOR -> ATG7 (indirect effect)
  SRC -> FCGR1A; FCGR2A; ITGAM/ITGB2; ITGAL/ITGB2; CLEC7A; ITGAM; CR1; C5AR1
  CLEC7A --- SYK
  ITGAL/ITGB2 --- SYK
  ITGAM/ITGB2 --- SYK
  C5AR1 --- SYK
  C5AR1 -> Calcium cation (indirect effect)
  CR1 --- SYK
  CR1 -> Calcium cation (indirect effect)
  ITGAM --- SYK
  ITGAM -> Calcium cation (indirect effect)
  VDAC1 group (VDAC1, VDAC2, VDAC3, SLC25A4S, PPIF) -> Hydrogen peroxide/Superoxide (indirect effect)
  MPO ... MPO
  beta-D-Glucan -> ITGAM/ITGB2; ITGAL/ITGB2
  beta-D-Glucan -> CLEC7A
  Mannan -> ITGAM/ITGB2; ITGAL/ITGB2
  SAP -> ITGAM/ITGB2; ITGAL/ITGB2
  Formylmethionyl-leucyl-phenylalanine methyl ester -> FPR1/FPRL
  FPR1/FPRL -> PLCB/PLCG1/PLCG2; PIK3CA_B_D/PIK3R1_2_3 (indirect effect)
  C3 -> ITGAM
  C3 -> CR1
  C5 -> C5AR1
  Lipopolysaccharide -> TLR2; TLR4
  TLR4 -> P38 (indirect effect)
  TLR2 -> ERK (indirect effect)
  the complex of ITGA2B + ITGB3 --- FGA/FGB/FGG
  FGA/FGB/FGG --- ITGAM/ITGB2
  HMGB1 -> TLR2; TLR4
  VWF --- ITGAM/ITGB2
  CASP4 -> GSDMD
  SELP -> SELPLG
  HMGB1 -> AGER
  CASP1 -> GSDMD

## Orthologs on the map
  phosphatidylinositol-4,5-bisphosphate 3-kinase catalytic subunit alpha/beta/delta (PIK3CA_B_D, K00922) [EC 2.7.1.153]: human PIK3CA, PIK3CB, PIK3CD, PIK3CG
  phosphatidylinositol phospholipase C, gamma-1 (PLCG1, K01116) [EC 3.1.4.11]: human PLCG1
  cathepsin G (CTSG, K01319) [EC 3.4.21.20]: human CTSG
  leukocyte elastase (ELANE, K01327) [EC 3.4.21.37]: human ELANE
  caspase 1 (CASP1, K01370) [EC 3.4.22.36]: human CASP1
  nuclear factor NF-kappa-B p105 subunit (NFKB1, K02580): human NFKB1
  phosphoinositide-3-kinase regulatory subunit alpha/beta/delta (PIK3R1_2_3, K02649): human P3R3URF-PIK3R3, PIK3R5, PIK3R1, PIK3R2, PIK3R3
  classical protein kinase C alpha type (PRKCA, K02677) [EC 2.7.11.13]: human PRKCA, PRKCB, PRKCG; budding yeast PKC1
  von Willebrand factor (VWF, K03900): human VWF
  fibrinogen alpha chain (FGA, K03903): human FGA
  fibrinogen beta chain (FGB, K03904): human FGB
  fibrinogen gamma chain (FGG, K03905): human FGG
  complement component 3 (C3, K03990): human C3
  complement component 5 (C5, K03994): human C5
  C5a anaphylatoxin chemotactic receptor 1 (C5AR1, CD88, K04010): human C5AR1
  complement component (3b/4b) receptor 1 (CR1, CD35, K04011): human CR1, CR1L
  formyl peptide receptor 1 (FPR1, K04172): human FPR1
  formyl peptide receptor-like (FPRL, K04173): human FPR2, FPR3
  RAF proto-oncogene serine/threonine-protein kinase (RAF1, K04366) [EC 2.7.11.1]: human RAF1
  mitogen-activated protein kinase kinase 1 (MAP2K1, MEK1, K04368) [EC 2.7.12.2]: human MAP2K1
  mitogen-activated protein kinase kinase 2 (MAP2K2, MEK2, K04369) [EC 2.7.12.2]: human MAP2K2
  mitogen-activated protein kinase 1/3 (ERK, MAPK1_3, K04371) [EC 2.7.11.24]: human MAPK1, MAPK3; budding yeast FUS3, KSS1
  Ras-related C3 botulinum toxin substrate 1 (RAC1, K04392): human RAC1
  caspase 4 (CASP4, CASP11, K04394) [EC 3.4.22.57, 3.4.22.64]: human CASP4
  mitogen-activated protein kinase kinase kinase 7 (MAP3K7, TAK1, K04427) [EC 2.7.11.25]: human MAP3K7
  p38 MAP kinase (P38, K04441) [EC 2.7.11.24]: human MAPK14, MAPK11, MAPK13, MAPK12; budding yeast HOG1
  RAC serine/threonine-protein kinase (AKT, K04456) [EC 2.7.11.1]: human AKT3, AKT1, AKT2
  transcription factor p65 (RELA, K04735): human RELA
  chloride channel 3/4/5 (CLCN3_4_5, K05012): human CLCN3, CLCN4, CLCN5; budding yeast GEF1
  toll-like receptor 7 (TLR7, K05404): human TLR7
  actin beta/gamma 1 (ACTB_G1, K05692): human ACTB, ACTG1
  tyrosine-protein kinase Src (SRC, K05704) [EC 2.7.10.2]: human SRC
  integrin alpha L (ITGAL, CD11a, K05718): human ITGAL
  spleen tyrosine kinase (SYK, K05855) [EC 2.7.10.2]: human SYK
  phosphatidylinositol phospholipase C, beta (PLCB, K05858) [EC 3.1.4.11]: human PLCB1, PLCB2, PLCB3, PLCB4
  phosphatidylinositol phospholipase C, gamma-2 (PLCG2, K05859) [EC 3.1.4.11]: human PLCG2
  voltage-dependent anion channel protein 1 (VDAC1, K05862): human VDAC1
  solute carrier family 25 (mitochondrial adenine nucleotide translocator), member 4/5/6/31 (SLC25A4S, ANT, K05863): human SLC25A4, SLC25A5, SLC25A6, SLC25A31; budding yeast PET9, AAC3, AAC1
  candidapepsin (SAP, K06005) [EC 3.4.23.24]
  histone deacetylase 1/2 (HDAC1_2, K06067) [EC 3.5.1.98]: human HDAC1, HDAC2; budding yeast RPD3
  platelet glycoprotein Ib alpha chain (GP1BA, CD42b, K06261): human GP1BA
  integrin alpha M (ITGAM, CD11b, K06461): human ITGAM
  low affinity immunoglobulin gamma Fc receptor III (FCGR3, CD16, K06463): human FCGR3B, FCGR3A
  integrin beta 2 (ITGB2, CD18, K06464): human ITGB2
  low affinity immunoglobulin gamma Fc receptor II-a (FCGR2A, CD32, K06472): human FCGR2A
  integrin alpha 2B (ITGA2B, CD41, K06476): human ITGA2B
  integrin beta 3 (ITGB3, CD61, K06493): human ITGB3
  selectin, platelet (SELP, CD62P, K06496): human SELP
  high affinity immunoglobulin gamma Fc receptor I (FCGR1A, CD64, K06498): human FCGR1A
  selectin P ligand (SELPLG, CD162, K06544): human SELPLG
  sialic acid binding Ig-like lectin 9 (SIGLEC9, CD329, K06740): human SIGLEC9
  immunoglobulin heavy chain (IGH, K06856): human IGH
  serine/threonine-protein kinase mTOR (MTOR, FRAP, K07203) [EC 2.7.11.1]: human MTOR; budding yeast TOR1, TOR2
  Ras-related C3 botulinum toxin substrate 2 (RAC2, K07860): human RAC2
  cytochrome b-245, alpha polypeptide (CYBA, P22PHOX, K08009): human CYBA
  neutrophil cytosolic factor 2 (NCF2, P67PHOX, K08010): human NCF2
  neutrophil cytosolic factor 1 (NCF1, P47PHOX, K08011): human NCF1
  neutrophil cytosolic factor 4 (NCF4, P40PHOX, K08012): human NCF4
  ubiquitin-like modifier-activating enzyme ATG7 (ATG7, K08337): human ATG7; budding yeast ATG7
  peptidyl-prolyl isomerase F (cyclophilin D) (PPIF, K09565) [EC 5.2.1.8]: human PPIF
  aquaporin-9 (AQP9, K09877): human AQP9
  C-type lectin domain family 7 member A (CLEC7A, DECTIN1, K10074): human CLEC7A
  toll-like receptor 2 (TLR2, CD282, K10159): human TLR2
  toll-like receptor 4 (TLR4, CD284, K10160): human TLR4
  toll-like receptor 8 (TLR8, CD288, K10170): human TLR8
  myeloperoxidase (MPO, K10789) [EC 1.11.2.2]: human MPO
  high mobility group protein B1 (HMGB1, K10802): human HMGB1
  histone H2A (H2A, K11251): human H2AL3, H2AC1, H2AC8, H2AC7, H2AX, H2AZ1, H2AC21, H2AB2, H2AB1, MACROH2A2, H2AJ, H2AC19, H2AC13, H2AC15, H2AC14, H2AC16, H2AC6, H2AC4, H2AC17, H2AC18, H2AC20, H2AB3, H2AC12, H2AC11, H2AC25, H2AZ2, MACROH2A1; budding yeast HTA2, HTA1, HTZ1
  histone H2B (H2B, K11252): human 102724334, H2BK1, H2BC26, H2BW1, H2BC1, H2BW2, H2BC5, H2BC3, H2BC18, H2BC12L, H2BC8, H2BC13, H2BC15, H2BC14, H2BC7, H2BC6, H2BC9, H2BC10, H2BC4, H2BC17, H2BC21, H2BC12, H2BC11; budding yeast HTB2, HTB1
  histone H3 (H3, K11253): human H3C14, H3-3A, H3-3B, H3C15, H3Y2, H3Y1, H3-5, H3-7, H3C13, H3-4, H3C1, H3C4, H3C3, H3C6, H3C11, H3C8, H3C12, H3C10, H3C2, H3C7; budding yeast HHT1, HHT2
  histone H4 (H4, K11254): human H4C16, H4C15, H4C9, H4C1, H4C4, H4C6, H4C12, H4C11, H4C3, H4C8, H4C2, H4C5, H4C13, H4C7, H4C14; budding yeast HHF1, HHF2
  histone acetyltransferase 1 (HAT1, KAT1, K11303) [EC 2.3.1.48]: human HAT1; budding yeast HAT1
  histone deacetylase 3 (HDAC3, K11404) [EC 3.5.1.98]: human HDAC3
  histone deacetylase 8 (HDAC8, K11405) [EC 3.5.1.98]: human HDAC8
  histone deacetylase 4/5 (HDAC4_5, K11406) [EC 3.5.1.98]: human HDAC5, HDAC4
  histone deacetylase 6 (HDAC6, K11407) [EC 3.5.1.98]: human HDAC6; budding yeast HDA1
  histone deacetylase 7 (HDAC7, K11408) [EC 3.5.1.98]: human HDAC7
  histone deacetylase 9 (HDAC9, K11409) [EC 3.5.1.98]: human HDAC9
  histone deacetylase 11 (HDAC11, K11418) [EC 3.5.1.98]: human HDAC11
  cathelicidin antimicrobial peptide (CAMP, LL37, K13916): human CAMP
  voltage-dependent anion channel protein 2 (VDAC2, K15040): human VDAC2; budding yeast POR2, POR1
  voltage-dependent anion channel protein 3 (VDAC3, K15041): human VDAC3
  histone deacetylase 10 (HDAC10, K18671) [EC 3.5.1.98]: human HDAC10
  classical protein kinase C beta type (PRKCB, K19662) [EC 2.7.11.13]: human PRKCB
  classical protein kinase C gamma type (PRKCG, K19663) [EC 2.7.11.13]: human PRKCG
  receptor for advanced glycosylation end products (AGER, RAGE, K19722): human AGER
  gasdermin-D (GSDMD, K20917): human GSDMD
  NADPH oxidase 2 (CYBB, NOX2, K21421) [EC 1.-.-.-]: human CYBB
  azurocidin (AZU1, K24665): human AZU1
  protein-arginine deiminase 4 (PADI4, PAD4, K24669) [EC 3.5.3.15]: human PADI4

## Compounds
  Hydrogen peroxide (C00027)
  DNA (C00039)
  Calcium cation (C00076)
  Diacylglycerol (C00165)
  Lipopolysaccharide (C00338)
  Mannan (C00464)
  Hyaluronate (C00518)
  beta-D-Glucan (C00551)
  Superoxide (C00704)
  D-myo-Inositol 1,4,5-trisphosphate (C01245)
  12-O-Tetradecanoylphorbol 13-acetate (C05151)
  Phosphatidylinositol-3,4,5-trisphosphate (C05981)
  Formylmethionyl-leucyl-phenylalanine methyl ester (C11221)

## Related pathways
  MAPK signaling pathway (map04010)
  Calcium signaling pathway (map04020)
  Autophagy - animal (map04140)
  PI3K-Akt signaling pathway (map04151)
  Complement and coagulation cascades (map04610)
  Platelet activation (map04611)
  Toll-like receptor signaling pathway (map04620)
  NOD-like receptor signaling pathway (map04621)
  Fc gamma R-mediated phagocytosis (map04666)

## References
  Van Avondt K and Hartl D. Mechanisms and disease relevance of neutrophil extracellular trap formation. Eur J Clin Invest 48 Suppl 2:e12919 (2018) doi:10.1111/eci.12919
  Sorvillo N et al. Extracellular DNA NET-Works With Dire Consequences for Health. Circ Res 125:470-488 (2019) doi:10.1161/CIRCRESAHA.119.314581
  Papayannopoulos V. Neutrophil extracellular traps in immunity and disease. Nat Rev Immunol 18:134-147 (2018) doi:10.1038/nri.2017.105
  Liu FC et al. Role of neutrophil extracellular traps following injury. Shock 41:491-8 (2014) doi:10.1097/SHK.0000000000000146
  Yang H et al. New Insights into Neutrophil Extracellular Traps: Mechanisms of Formation and Role in Inflammation. Front Immunol 7:302 (2016) doi:10.3389/fimmu.2016.00302
  Zawrotniak M et al. Aspartic Proteases and Major Cell Wall Components in Candida albicans Trigger the Release of Neutrophil Extracellular Traps. Front Cell Infect Microbiol 7:414 (2017) doi:10.3389/fcimb.2017.00414
  Honda M and Kubes P. Neutrophils and neutrophil extracellular traps in the liver and gastrointestinal system. Nat Rev Gastroenterol Hepatol 15:206-221 (2018) doi:10.1038/nrgastro.2017.183
  Hamam HJ and Palaniyar N. Post-Translational Modifications in NETosis and NETs-Mediated Diseases. Biomolecules 9:E369 (2019) doi:10.3390/biom9080369
  Burgener SS and Schroder K. Neutrophil Extracellular Traps in Host Defense. Cold Spring Harb Perspect Biol 12:a037028 (2020) doi:10.1101/cshperspect.a037028
  Vorobjeva NV and Chernyak BV. NETosis: Molecular Mechanisms, Role in Physiology and Pathology. Biochemistry (Mosc) 85:1178-1190 (2020) doi:10.1134/S0006297920100065
  Ravindran M et al. Neutrophil Extracellular Trap Formation: Physiology, Pathology, and Pharmacology. Biomolecules 9:E365 (2019) doi:10.3390/biom9080365
  Jorch SK and Kubes P. An emerging role for neutrophil extracellular traps in noninfectious disease. Nat Med 23:279-287 (2017) doi:10.1038/nm.4294
  Goggs R et al. Neutrophil-Extracellular Traps, Cell-Free DNA, and Immunothrombosis in Companion Animals: A Review. Vet Pathol 57:6-23 (2020) doi:10.1177/0300985819861721
  Kim SJ and Jenne CN. Role of platelets in neutrophil extracellular trap (NET) production and tissue injury. Semin Immunol 28:546-554 (2016) doi:10.1016/j.smim.2016.10.013
  de Bont CM et al. NETosis, complement, and coagulation: a triangular relationship. Cell Mol Immunol 16:19-27 (2019) doi:10.1038/s41423-018-0024-0
  Zawrotniak M et al. UVA and UVB radiation induce the formation of neutrophil extracellular traps by human polymorphonuclear cells. J Photochem Photobiol B 196:111511 (2019) doi:10.1016/j.jphotobiol.2019.111511
  Remijsen Q et al. Dying for a cause: NETosis, mechanisms behind an antimicrobial cell death modality. Cell Death Differ 18:581-8 (2011) doi:10.1038/cdd.2011.1
  Zawrotniak M and Rapala-Kozik M. Neutrophil extracellular traps (NETs) - formation and implications. Acta Biochim Pol 60:277-84 (2013)
  Rosales C. Fcgamma Receptor Heterogeneity in Leukocyte Functional Responses. Front Immunol 8:280 (2017) doi:10.3389/fimmu.2017.00280
  Vorobjeva NV and Pinegin BV. Neutrophil extracellular traps: mechanisms of formation and role in health and disease. Biochemistry (Mosc) 79:1286-96 (2014) doi:10.1134/S0006297914120025
  Delgado-Rizo V et al. Neutrophil Extracellular Traps and Its Implications in Inflammation: An Overview. Front Immunol 8:81 (2017) doi:10.3389/fimmu.2017.00081
  Fonseca Z et al. Entamoeba histolytica Induce Signaling via Raf/MEK/ERK for Neutrophil Extracellular Trap (NET) Formation. Front Cell Infect Microbiol 8:226 (2018) doi:10.3389/fcimb.2018.00226
  Agraz-Cibrian JM et al. Understanding the molecular mechanisms of NETs and their role in antiviral innate immunity. Virus Res 228:124-133 (2017) doi:10.1016/j.virusres.2016.11.033
  Schonrich G and Raftery MJ. Neutrophil Extracellular Traps Go Viral. Front Immunol 7:366 (2016) doi:10.3389/fimmu.2016.00366
  Saitoh T et al. Neutrophil extracellular traps mediate a host defense response to human immunodeficiency virus-1. Cell Host Microbe 12:109-16 (2012) doi:10.1016/j.chom.2012.05.015
  Kumar S et al. Neutrophil Extracellular Traps: Formation and Involvement in Disease Progression. Iran J Allergy Asthma Immunol 17:208-220 (2018)
  PubMed ids linked to this entry: 21293492, 22817992, 23819131, 24837201, 25716722, 27570525, 27698656, 27876233, 27923601, 28220120, 28267716, 28373871, 28983472, 28990587, 29382950, 29543328, 29572545, 29908538, 30023352, 31129510, 31342866, 31416173, 31416265, 31518165, 31767647, 33202203
